Kif12 (MGI:MGI:1098232)
Organism: Mus musculus
Type: Gene Ontology causal activity model

Other statements:
- Kif12 (located in microtubule organizing center (part of embryo)) [PMID 22851319]